# C1c-C2c:*-*:C1a+C2b+C6a-C1a+C2b+C6a; C5a-C2c:*-*:C2b+C6a+O5a-C2b+C6a+O1a
KEGG reaction class RC01355 (atom-type changes at the reaction centre, the different atoms and the matched atoms)

[Substrate-product pairs]
* 2-Hydroxy-5-methyl-cis,cis-muconate / 2-Oxo-5-methyl-cis-muconate

[Reactions]
* 2-Hydroxy-5-methyl-cis,cis-muconate <=> 2-Oxo-5-methyl-cis-muconate (R05389)

[Pathways]
* Xylene degradation (rn00622)
* Metabolic pathways (rn01100)
* Microbial metabolism in diverse environments (rn01120)
* Degradation of aromatic compounds (rn01220)

[Orthologs]
* 4-oxalocrotonate tautomerase [EC:5.3.2.6] (K01821)
